# MED17
Organism: Homo sapiens
Identifier: Q9NVC6
Protein name: Mediator of RNA polymerase II transcription subunit 17

Regulation collected from pathway and interaction resources:
ATM (Serine-protein kinase ATM) acts on MED17 [SPIKE; PMID 17525332]
ATR (Serine/threonine-protein kinase ATR) acts on MED17 [SPIKE; PMID 17478428]
Binding partners, no direction known: CDK19 [HINT, SPIKE; PMID 32707033, 33961781, 17145710]; ESR2 [HINT, SPIKE; PMID 11867769]; MED10 [HINT, SPIKE; PMID 12149480, 12584197, 14576168, 14638676, 15175163, 17404243, 24882805, 33961781, 35271311, 17145710]; MED14 [HINT, SPIKE; PMID 33707221, 33902107, 33958484, 33961781, 35271311, 36201575, 17145710]; MED18 [HINT, IntAct; PMID 15989967, 24882805, 33707221, 33902107, 33958484, 33961781, 35271311, 36201575]; MED19 [HINT, HPRD, SPIKE; PMID 12584197, 14576168, 14638676, 15175163, 21729782, 33961781, 35271311, 17145710]; MED22 [HINT, HPRD, IntAct, SPIKE; PMID 12584197, 24882805, 33707221, 33902107, 33958484, 33961781, 35271311, 36201575, 17145710]; MED26 [HINT, SPIKE; PMID 15175163, 21729782, 33958484, 33961781, 36201575, 17145710]; MED27 [HINT, IntAct; PMID 24882805, 33707221, 33902107, 33958484, 33961781, 35271311, 36201575]; MED28 [HINT, IntAct; PMID 15989967, 24882805, 33707221, 33902107, 33958484, 33961781, 35271311, 36201575]; MED29 [HINT, SPIKE; PMID 14576168, 14638676, 15175163, 15989967, 33961781, 35271311, 17145710]; MED30 [HINT, HPRD; PMID 33707221, 33902107, 33958484, 33961781, 35271311, 36201575, 12584197]; MED6 [HINT, IntAct; PMID 24882805, 33707221, 33902107, 33958484, 33961781, 35271311, 36201575]; MED8 [HINT, HPRD; PMID 33707221, 33902107, 33958484, 33961781, 35271311, 36201575, 14576168]; MED9 [HINT, SPIKE; PMID 14638676, 15175163, 33961781, 35271311, 17145710]; TP53 [HPRD, SPIKE; PMID 10198638, 16713569]

Intercellular roles and location: intracellular